MNXR145204: 3-hydroxy-2-methylpropanoate:NAD+ oxidoreductase

Reaction: NADH (MNXM10) + H(+) (MNXM1) + 2-methyl-3-oxopropanoate (MNXM305) = 3-hydroxy-2-methylpropanoate (MNXM1105919) + NAD(+) (MNXM8)
Mass and charge balanced.
Compounds:
- NADH (MNXM10; chebi:57945), C21H27N7O14P2, charge -2, SMILES NC(=O)C1=CN([C@@H]2O[C@H](COP(=O)([O-])OP(=O)([O-])OC[C@H]3O[C@@H](N4C=NC5=C4N=CN=C5N)[C@H](O)[C@@H]3O)[C@@H](O)[C@H]2O)C=CC1
- H(+) (MNXM1; mnx:PROTON), H, charge 1, SMILES [H+]
- 2-methyl-3-oxopropanoate (MNXM305; chebi:57700), C4H5O3, charge -1, SMILES CC(C=O)C(=O)[O-]
- 3-hydroxy-2-methylpropanoate (MNXM1105919; chebi:11805), C4H7O3, charge -1, SMILES CC(CO)C(=O)[O-]
- NAD(+) (MNXM8; chebi:57540), C21H26N7O14P2, charge -1, SMILES NC(=O)C1=CC=C[N+]([C@@H]2O[C@H](COP(=O)([O-])OP(=O)([O-])OC[C@H]3O[C@@H](N4C=NC5=C4N=CN=C5N)[C@H](O)[C@@H]3O)[C@@H](O)[C@H]2O)=C1
EC numbers: 1.1.1.31 (3-hydroxyisobutyrate dehydrogenase)

The same reaction in each source database:
- KEGG R02047 (3-hydroxy-2-methylpropanoate:NAD+ oxidoreductase): 3-Hydroxy-2-methylpropanoate + NAD+ <=> 2-Methyl-3-oxopropanoate + NADH + H+
- Rhea 17681: 3-hydroxy-2-methylpropanoate + NAD(+) = 2-methyl-3-oxopropanoate + NADH + H(+)
- SABIO-RK 2065: NAD+ + 3-Hydroxy-2-methylpropanoate = NADH + H+ + 2-Methyl-3-oxopropanoate
- ModelSEED rxn01480 (3-Hydroxy-2-methylpropanoate:NAD+ oxidoreductase; 3-hydroxyisobutyrate dehydrogenase; R02047): NAD + 3-Hydroxyisobutyrate = NADH + H+ + 3-Oxo-2-methylpropanoate
- ModelSEED rxn32099 (3-hydroxyisobutyrate dehydrogenase; 3-Hydroxy-2-methylpropanoate:NAD+ oxidoreductase; rxn93_p): NAD + 3-Hydroxyisobutyrate = NADH + H+ + 3-Oxo-2-methylpropanoate
- ModelSEED rxn32100 (3-hydroxyisobutyrate dehydrogenase; 3-Hydroxy-2-methylpropanoate:NAD+ oxidoreductase; rxn93_m): NAD + 3-Hydroxyisobutyrate = NADH + H+ + 3-Oxo-2-methylpropanoate
